Candidate Homo sapiens genes, from OCR of the figure and alias matching: OFCC1

Caption: The four-step synthesis first involves the conversion of a guanosine derivative to an unstable intermediate, precursor Z, through the action of the enzymes MoaC and MoaA. The heterotetrameric enzyme molybdopterin synthase (MoaD2: MoaE2) then incorporates sulfur from the C-terminal thiocarboxylate of MoaE onto precursor Z to form the dithiolene group of molybdopterin (, , ). The incorporation of molybdenum into molybdopterin to form Moco requires the proteins MogA and MoeA (). On the last step, a GMP group is transferred to the terminal phosphate of Moco by the product of the gene mobA (–) to form MGD.
Paper: The Crystal Structure of Escherichia coli MoaB Suggests a Probable Role in Molybdenum Cofactor Synthesis. Ruslan Sanishvili, et al. J Biol Chem. ;279(40):42139-42146. PMC3366512, F1
Pathway figure: The Crystal Structure of Escherichia coli MoaB Suggests a Probable Role in Molybdenum Cofactor Synthesis
